Early 3 receptor internalization and degradation beta protein (UniProt P03250, HMDBP13423); also called E3 RID-beta protein, Early E3B 14.5 kDa protein, E3-14.5k

Organism: Human adenovirus 2
Specific function: Prevents infected cell apoptosis induced by the host immune system. Acts by down-regulating a number of cell surface receptors in the tumor necrosis factor (TNF) receptor superfamily, namely FAS, TNFRSF10A/TRAIL receptor 1, and TNFRSF10B/TRAIL receptor 2. Down-regulation of these death receptors protects adenovirus-infected cells from apoptosis induced by the death receptor ligands Fas ligand and TRAIL. RID complex also down-regulates certain tyrosine kinase cell surface receptors, especially the epidermal growth factor receptor (EGFR). RID-mediated Fas and EGFR down-regulation occurs via endocytosis of the receptors into endosomes followed by transport to and degradation within lysosomes.
Domains: Adeno_E3_14_5 (PF04834)

Associated metabolites
Epidermal growth factor

Gene Ontology
Biological process: regulation of signal transduction
Cellular component: integral to membrane; host cell membrane

References
PMID 6262722, PMID 2309441, PMID 1532104, PMID 1531370, PMID 7983708, PMID 12388693, PMID 14690856